Caption: Demonstration of integrating fatty acid negative auto-regulation with product-addiction. Layer I: CRISPRi based fatty acid negative auto-regulation. The fatty acid inducible promoter P(A1R1)x2A3 was used to control the transcription of gRNAs, which were used to guide dCas9 to FAS1, FAS2, and FabD. Layer II: End-product addiction. PFdeO-TEF is a hybrid promoter, which is composed of FdeR binding site FdeO and the TEF core promoter. PConst refers to the constitutive promoter. In the presence of naringenin, FdeR bands FdeO site and activates PFdeO-TEF. The expression of LEU2 gene confers the leucine-auxotrophic host cell growth in the leucine drop-out medium.
Paper: Coupling metabolic addiction with negative autoregulation to improve strain stability and pathway yield. Yongkun Lv, et al. Metab Eng. 2020 Sep;61:79-88. PMC7510839, F1
Pathway figure: Demonstration of integrating fatty acid negative auto-regulation with product-addiction
